Curated chemical-gene interactions, Comparative Toxicogenomics Database
Organism: Rattus norvegicus

The compound results in decreased activity of protein:
- Comt (PMID 2490067)

Compound: salsolidine (MeSH C059665)
